UDP-alpha-D-glucose(in) = UDP-alpha-D-glucose(out)
Rhea reaction RHEA:76195

Left side:
- UDP-alpha-D-glucose [UDP-α-D-glucose(2−)] (inside): CHEBI:58885; formula C15H22N2O17P2, charge -2; SMILES O=c1ccn([C@@H]2O[C@H](COP(=O)([O-])OP(=O)([O-])O[C@H]3O[C@H](CO)[C@@H](O)[C@H](O)[C@H]3O)[C@@H](O)[C@H]2O)c(=O)[nH]1
Right side:
- UDP-alpha-D-glucose [UDP-α-D-glucose(2−)] (outside): CHEBI:58885; formula C15H22N2O17P2, charge -2; SMILES O=c1ccn([C@@H]2O[C@H](COP(=O)([O-])OP(=O)([O-])O[C@H]3O[C@H](CO)[C@@H](O)[C@H](O)[C@H]3O)[C@@H](O)[C@H]2O)c(=O)[nH]1
Reaction SMILES (left to right): O=C1C=CN([C@@H]2O[C@H](COP(=O)([O-])OP(=O)([O-])O[C@H]3O[C@H](CO)[C@@H](O)[C@H](O)[C@H]3O)[C@@H](O)[C@H]2O)C(=O)N1>>O=C1C=CN([C@@H]2O[C@H](COP(=O)([O-])OP(=O)([O-])O[C@H]3O[C@H](CO)[C@@H](O)[C@H](O)[C@H]3O)[C@@H](O)[C@H]2O)C(=O)N1
Status: approved, transport across a membrane, chemically balanced.

Enzymes curated in Swiss-Prot (2 proteins, 2 organisms):
- Homo sapiens (Human): SLC35D3, Solute carrier family 35 member D3 (Q5M8T2; experimental; PMID:34269178)
- Mus musculus (Mouse): Slc35d3, Solute carrier family 35 member D3 (Q8BGF8; experimental; PMID:34269178)

Literature: PMID:34269178
